# UDP-glucuronic acid/UDP-N-acetylgalactosamine transporter (gene SLC35D1, UniProt Q9NTN3, HMDBP03131, locus 1p32-p31); also called Solute carrier family 35 member D1, UDP-GlcA/UDP-GalNAc transporter, UDP-galactose transporter-related protein 7, UGTrel7

Organism: Homo sapiens
Type: enzyme
Location: Endoplasmic reticulum membrane; Multi-pass membrane protein
General function: Involved in UDP-glucuronic acid transmembrane transport
Specific function: Transports both UDP-glucuronic acid (UDP-GlcA) and UDP-N-acetylgalactosamine (UDP-GalNAc) from the cytoplasm to into the endoplasmic reticulum lumen. May participate in glucuronidation and/or chondroitin sulfate biosynthesis.
Domains: TPT (PF03151)

## Associated metabolites
N-Acetylgalactosamine

## Gene Ontology
Biological process: UDP-glucuronate biosynthetic process; carbohydrate transport; chondroitin sulfate biosynthetic process; xenobiotic metabolic process
Cellular component: integral to endoplasmic reticulum membrane
Molecular function: UDP-N-acetylgalactosamine transmembrane transporter activity; UDP-glucuronic acid transmembrane transporter activity

## References
PMID 14702039, PMID 15489334, PMID 16710414, PMID 9039502, PMID 11322953, PMID 17952091